Target: CANX
Organism: Homo sapiens
Identifier: P27824
Protein name: Calnexin

Regulation collected from pathway and interaction resources:
1. MAPK3 (Mitogen-activated protein kinase 3) acts on CANX [HPRD, PhosphoSite, REACH, RLIMS-P, Sparser, dbPTM, iPTMnet, phosphoELM; PMID 19815548, 20430008, 21646389, 23891857, 17081983, 18088087, 18318008, 18669648, 19007248, 19369195, 19690332]
2. CDK1 (Cyclin-dependent kinase 1) acts on CANX [HPRD, NetworKIN, PhosphoSite, iPTMnet, phosphoELM; PMID 17570479, 12687620, 19815548, 25128556, 9642293]
3. CSNK2A1 (Casein kinase II subunit alpha) acts on CANX [HPRD, PhosphoSite, phosphoELM; PMID 17081983, 9642293]
4. CSNK2A2 (Casein kinase II subunit alpha') acts on CANX [HPRD, PhosphoPoint, PhosphoSite, phosphoELM; PMID 17081983, 9642293]
5. B2M (Beta-2-microglobulin) acts on CANX [Macrophage; PMID 9597133]
6. HLA-B (HLA class I histocompatibility antigen, B alpha chain) acts on CANX [CellTalkDB, Fantom5, Ramilowski2015, connectomeDB2020, iTALK, talklr; PMID 7876141]
7. PPP3CA (Protein phosphatase 3 catalytic subunit alpha) acts on CANX [DEPOD; PMID 20700529]
8. PPP3CB (Serine/threonine-protein phosphatase 2B catalytic subunit beta isoform) acts on CANX [DEPOD; PMID 20700529]
9. PPP3CC (Serine/threonine-protein phosphatase 2B catalytic subunit gamma isoform) acts on CANX [DEPOD; PMID 20700529]
10. Signalling regulators without a cited paper, each acts on CANX: PRKCA, PRKCB, PRKCD, PRKCE, PRKCG [HPRD, PhosphoSite, phosphoELM]
11. HIF1A (Hypoxia-inducible factor 1-alpha) regulates transcription of CANX [HTRIdb; PMID 19828020]
12. Phosphorylation at Ser554 by CSNK2A1 [HPRD, KEA, PhosphoSite, phosphoELM; PMID 17081983, 9642293]; CSNK2A2 [HPRD, KEA, PhosphoSite, phosphoELM; PMID 17081983, 9642293]
13. Phosphorylation at Ser564 by MAPK3 [dbPTM; PMID 17081983, 18088087, 18318008, 18669648, 19007248, 19369195, 19690332]; CSNK2A1 [HPRD, KEA, PhosphoSite, phosphoELM; PMID 17081983, 9642293]; CSNK2A2 [HPRD, KEA, PhosphoSite, phosphoELM; PMID 17081983, 9642293]
14. Phosphorylation at Ser583 by MAPK3 [HPRD, PhosphoSite, REACH, RLIMS-P, Sparser, phosphoELM; PMID 19815548, 20430008, 21646389, 23891857]; CDK1 [HPRD, KEA, PhosphoSite, phosphoELM; PMID 17570479]; PRKCA [HPRD, PhosphoSite, phosphoELM]; PRKCB [HPRD, PhosphoSite, phosphoELM]; PRKCG [HPRD, PhosphoSite, phosphoELM]; PRKCD [HPRD, PhosphoSite, phosphoELM]; PRKCE [HPRD, PhosphoSite, phosphoELM]
15. Binding partners, no direction known: APOB [BioGRID, HPRD; PMID 14498830, 9765244]; BCAP31 [BioGRID, HPRD; PMID 11851433]; CD1D [HPRD, SPIKE; PMID 12239218, 16189514]; CD3D [BioGRID, HPRD, Lit-BM-17; PMID 8621641, 8278814, 25241761]; CD82 [HPRD, SPIKE; PMID 11350933, 16189514]; CFTR [HINT, HPRD, IntAct, SPIKE; PMID 12208510, 15105504, 16546175, 17110338, 26618866, 29924966, 17145710]; CHST15 [HINT, IntAct; PMID 26496610, 33961781, 28514442]; EDEM1 [BioGRID, HPRD; PMID 12610305]; F8 [HPRD, SPIKE; PMID 9525969, 16189514]; FAM107A [HPRD, SPIKE; PMID 16169070, 17145710]; FSHR [HPRD, MPPI; PMID 9528938]; HLA-A [HINT, HPRD; PMID 29568061, 35271311, 17467700]; HTR3A [HPRD, SPIKE; PMID 12359150, 16189514]; ITGB1 [BioGRID, HINT, HPRD, SPIKE; PMID 8163531, 29568061, 35271311, 9295027, 16189514]; KCNH2 [BioGRID, InnateDB; PMID 22242185, 17569659]; LHCGR [HPRD, MPPI; PMID 9528938]; LPA [BioGRID, HPRD; PMID 12562843, 9717723, 9925657]; MBTPS1 [HINT, HPRD, SPIKE; PMID 29568061, 33961781, 35271311, 11756446, 16189514]; MTNR1A [HPRD, SPIKE; PMID 17215244, 17145710]; MTNR1B [HPRD, SPIKE; PMID 17215244, 17145710]; NDRG1 [HPRD, SPIKE; PMID 17220478, 17145710]; PDIA3 [HINT, HPRD; PMID 12052826, 22045338, 35271311, 10436013]; PMP22 [HPRD, SPIKE; PMID 12119418, 16189514]; PRKCSH [HPRD, SPIKE; PMID 8910335, 16189514]; SEC61A1 [HINT, IntAct; PMID 22314232, 29568061, 35271311]; SLC2A1 [DIP, HPRD; PMID 8662691]; SMURF2 [HPRD, SPIKE; PMID 15231748]; SSR1 [HINT, IntAct, SPIKE; PMID 17380188, 22314232, 29568061, 35271311]; TSHR [HPRD, NetPath, SPIKE; PMID 12383251, 16189514]

Intercellular roles and location: cell surface, intracellular, plasma membrane transmembrane, transmembrane
NetPath pathways: Thyroid-stimulating hormone (TSH)